Relations of Homo sapiens CSRP3-AS1 in Comparative Toxicogenomics Database, through Pathway Commons
This database curates links between chemicals and genes. Its gene-to-gene pairs are inferred by rule, often only because both genes are linked to the same chemical, so the cited papers may not show a direct effect.

CSRP3-AS1 controls expression of E2F8 [PMID 33656867].
CSRP3-AS1 is affected by hydroxyl [PMID 33656867]; ozone [PMID 33656867].